Signaling by TGFBR3

Organism: Homo sapiens
Source: Reactome R-HSA-9839373

TGFBR3, also known as betaglycan, is a member of the proteoglycan family (Zhang et al., 2020) and plays a key role in regulating TGF-beta receptor-mediated signaling (Esparza-Lopez et al., 2001, Blobe et al., 2001)  as well as TGF-beta-independent signaling (Wiater et al.,2003, Andres et al., 1992). TGFBR3 is expressed in abundance in normal cells (Wang et al, 1991) and is known to be down-regulated in multiple cancers due to its function as a tumor suppressor (Zhang et al.,2020, Fang et al.,2020, Cook et al.,2019). TGFBR3 is a transmembrane protein but lacks kinase activity in its cytoplasmic domain (López-Casillas et al.,1991). TGFBR3 primarily works as a co-receptor for different signaling pathways and can either facilitate or inhibit them (Wiater et al.,2003, Andres et al., 1992, Esparza-Lopez et al., 2001). TGFBR3 binds to TGF-beta ligands, facilitates their presentation to the TGFBR2 receptor, and helps in complex formation between TGFBR2 and TGFBR1 (Esparza-Lopez et al., 2001, Blobe et al., 2001). TGFBR3 also facilitates FGF:FGFR receptor complex stability and functions in FGFR1-mediated signaling as a co-receptor (Andres et al., 1992). TGBFR3 regulates signaling by other TGF-beta family members, including BMP2/7 and Activin (Wiater et al.,2003). Thus, TGFBR3 is involved in normal cell signaling and plays an important role in cancer, inflammatory diseases (Santiago et al, 2020), and Alzheimer's (Song et al., 2022).
PMID: 11323414, 15147205, 35310542, 12399463, 11278442, 21167215, 8106553, 21871877, 14672946, 24216509, 31409900, 33149723, 8391934, 12493742, 20445084, 32583064, 1556106, 11546783

Part of: Signaling by TGFB family members
Sub-pathways:
- TGFBR3 regulates FGF2 signaling
- TGFBR3 regulates TGF-beta signaling
- TGFBR3 expression
- TGFBR3 PTM regulation
- TGFBR3 regulates activin signaling

Participating genes (sub-pathways included) (49): ACVR2A, AGO1, AGO2, AGO3, AGO4, APH1A, APH1B, ARRB1, ARRB2, EP300, FGF2, GIPC1, HELLS, INHA, INHBA, KLF16, MIR23B, MIR27B, MIRLET7A1, MMP14, MMP16, MOV10, MYCN, MYF5, MYF6, MYOD1, MYOG, NCSTN, PSEN1, PSEN2, PSENEN, RARA, RXRA, SMAD3, SMAD4, SP1, TCF12, TCF3, TCF4, TGFB1, TGFB2, TGFBR1, TGFBR2, TGFBR3, TIMP1, TIMP2, TNRC6A, TNRC6B, TNRC6C